Subunit: TTC8
Organism: Homo sapiens

Complexes listed under this subunit:
BBSome linker complex: BBIP1, TTC8, BBS4 [CORUM; PMID 25964651]
BBS1-BBS4-BBS5-PKD1-TTC8 complex: PKD1, BBS5, BBS1, TTC8, BBS4 [CORUM; PMID 24939912]
BBsome complex: BBIP1, BBS9, BBS7, BBS5, BBS1, TTC8, BBS4, BBS2 [CORUM, ComplexPortal, SIGNOR; PMID 31951201, 22500027, 25964651, 20080638, 14755292, 17574030, 19549489, 19081074; PDB:6xt9]